Organism: Arabidopsis thaliana
Source: PlantGSEA

Genes (21):
- OASA2 (O-acetylserine (thiol) lyase (OAS-TL) isoform A2)
- AT3G45070 (P-loop containing nucleoside triphosphate hydrolases superfamily protein)
- SERAT2;1 (serine acetyltransferase 2;1)
- CYSD2 (cysteine synthase D2)
- APR3 (APS reductase 3)
- ATSERAT3;1 (Trimeric LpxA-like enzymes superfamily protein)
- APS1 (ATP sulfurylase 1)
- SERAT2;2 (serine acetyltransferase 2;2)
- CYP83B1 (cytochrome P450, family 83, subfamily B, polypeptide 1)
- APS4 (Pseudouridine synthase/archaeosine transglycosylase-like family protein)
- AOP1 (2-oxoglutarate (2OG) and Fe(II)-dependent oxygenase superfamily protein)
- APK4 (adenosine-5'-phosphosulfate (APS) kinase 4)
- APR2 (5'adenylylphosphosulfate reductase 2)
- SOT16 (sulfotransferase 16)
- ST2A (sulfotransferase 2A)
- DES1 (L-cysteine desulfhydrase 1)
- UGT74B1 (UDP-glucosyl transferase 74B1)
- CYP79B2 (cytochrome P450, family 79, subfamily B, polypeptide 2)
- SERAT1;1 (serine acetyltransferase 1;1)
- IMS2 (2-isopropylmalate synthase 2)
- MS3 (methionine synthase 3)

Gene list: KEMPEMA_SLWF_UP
Up-expression levels of glucosinolate-metabolism and primary sulfur-metabolism genes in response to SLWF (Table 3 PubmedID:17189325)
Collection: Literature
